Organism: Homo sapiens
Source: DisGeNet, disease

Members (21):
BCL10, BCL2, BCL6, BHMT, CASP10, CBS, CHEK2, CSF2, CSF3, CYP2E1, EPHX1, FPGS, HLA-DRB1, IFNA2, MTHFR, PRF1, RAD54B, RAD54L, SHMT1, TFRC, TYMS

Category: High Grade Lymphoma (neoplasm)